MTOR (mechanistic target of rapamycin kinase)
Homo sapiens, PhosphoSitePlus regulatory sites

Protein type: Autophagy; EC 2.7.11.1; KINASE; Kinase, protein; Motility/polarity/chemotaxis; Protein kinase, Ser/Thr (non-receptor); Protein kinase, atypical
UniProt: P42345

Modified sites with a known effect (7):
- T631 phosphorylation: RTCSRLLtPSIHLIS | function: protein degradation; ubiquitination | PMID 27746162
- S1261 phosphorylation: PMKKLHVsTINLQKA | function: phosphorylation | process: cell growth, induced; apoptosis, inhibited; signaling pathway regulation | PMID 19487463; 21576368; 34418433
- S1415 phosphorylation: PTPAILEsLISINNK | function: molecular association, regulation; phosphorylation; enzymatic activity, induced | process: carcinogenesis, induced; cell growth, induced | protein binding: Raptor (disrupted) | note: Induce phosphorylation of S6K | PMID 24990947
- S2159 phosphorylation: RIQSIAPsLQVITSK | function: molecular association, regulation; enzymatic activity, induced; phosphorylation | process: cell cycle regulation; cell growth, induced; transcription, induced; signaling pathway regulation | protein binding: Raptor (disrupted) | note: phosphorylation increases the sensitivity and duration of insulin-stimulated mTORC1 signaling; Increased phosphorylation of itself at S2481 and of S6K1 and 4EBP1; induces autophosphorylation of itself, promotes mTORC1 signaling | PMID 21576368; 33411856
- T2164 phosphorylation: APSLQVItSKQRPRK | function: molecular association, regulation; phosphorylation | process: cell cycle regulation; cell growth, induced; signaling pathway regulation | protein binding: Raptor (disrupted) | note: phosphorylation increases the sensitivity and duration of insulin-stimulated mTORC1 signaling; Increased phosphorylation of itself at S2481 and of S6K1 and 4EBP1 | PMID 21576368
- S2448 phosphorylation: RSRTRTDsYSAGQSV | function: intracellular localization; phosphorylation; enzymatic activity, induced | process: cell cycle regulation; carcinogenesis, induced; apoptosis, induced; cell motility, induced; cell growth, inhibited; transcription, induced; transcription, altered; signaling pathway regulation; cell growth, induced; cell differentiation, induced; apoptosis, inhibited; autophagy, inhibited; translation, induced | PMID 12807916; 19079619; 21602892; 21893193; 24590173; 25020061; 31802035; 32605996; 33219302; 33335306; 33658337; 33755959; 33835469; 33845796; 33967735; 34194551; 34604061; 34820368; 35253622; 35279705; 35368866; 35443161; 35841593; 35907820; 36008391; 36139911; 36149602; 36357572; 36413544; 36418288; 36471885; 36635496; 36741386; 38297346
- S2481 phosphorylation: TVPESIHsFIGDGLV | function: phosphorylation; enzymatic activity, induced | process: cell cycle regulation; autophagy, inhibited; transcription, altered | PMID 10702316; 12807916; 20022946; 21900751; 34604061; 34711683
